Reaction: ROH (MNXM162349) + Tryparedoxin disulfide (MNXM5968) + H2O (WATER) = Tryparedoxin (MNXM5967) + ROOH (MNXM730051)
Not balanced or not checked.
Compounds:
- ROH (MNXM162349; keggC:C01335), H4O*, charge 0, SMILES [H]O[*]([H])([H])[H]
- Tryparedoxin disulfide (MNXM5968; chebi:80650)
- H2O (WATER; mnx:WATER), H2O, charge 0, SMILES [H]O[H]
- Tryparedoxin (MNXM5967; chebi:80649)
- ROOH (MNXM730051; seedM:cpd14475), HO2*, charge 0, SMILES [*]OO[H]

The same reaction in each source database:
- ModelSEED: 2 H+ + ROOH + Tryparedoxin = H2O + ROH + Tryparedoxin disulfide

Names: tryparedoxin:hydroperoxide oxidoreductase; R08360
EC numbers: 1.11.1.-; 1.11.1.15 (Transferred entry: 1.11.1.24, 1.11.1.25, 1.11.1.26, 1.11.1.27, 1.11.1.28 and 1.11.1.29)
Source identifiers: ModelSEED rxn12050
MetaNetX MNXR150215
